superpathway of adenosine nucleotides de novo biosynthesis II
GO-CAM causal activity model. Organism: Saccharomyces cerevisiae S288C.

Activities:
1. adenylosuccinate synthase activity, enabled by ADE12 [GO_REF:0000123]
   L-aspartate(1-) + GTP(4-) + IMP(2-) => hydron + hydrogenphosphate + N(6)-(1,2-dicarboxylatoethyl)-AMP(4-) + GDP(3-) [GO_REF:0000123]
   occurs in: cytosol [GO_REF:0000123]
   part of: adenosine biosynthetic process [GO_REF:0000123]

2. N6-(1,2-dicarboxyethyl)AMP AMP-lyase (fumarate-forming) activity, enabled by ADE13 [GO_REF:0000123]
   N(6)-(1,2-dicarboxylatoethyl)-AMP(4-) => fumarate(2-) + adenosine 5'-monophosphate(2-) [GO_REF:0000123]
   occurs in: cytosol [GO_REF:0000123]
   part of: adenosine biosynthetic process [GO_REF:0000123]

3. AMP kinase activity, enabled by ADK2 [GO_REF:0000123]
   adenosine 5'-monophosphate(2-) + ATP(4-) => ADP(3-) [GO_REF:0000123]
   occurs in: cytosol [GO_REF:0000123]
   part of: adenosine biosynthetic process [GO_REF:0000123]

4. AMP kinase activity, enabled by ADK1 [GO_REF:0000123]
   ATP(4-) + adenosine 5'-monophosphate(2-) => ADP(3-) [GO_REF:0000123]
   occurs in: cytosol [GO_REF:0000123]
   part of: adenosine biosynthetic process [GO_REF:0000123]

5. ribonucleoside-diphosphate reductase activity, thioredoxin disulfide as acceptor, enabled by CPX-1102 [GO_REF:0000123]
   ADP(3-) + thioredoxin dithiol => water + dADP(3-) + thioredoxin disulfide [GO_REF:0000123]
   occurs in: cytosol [GO_REF:0000123]
   part of: adenosine biosynthetic process [GO_REF:0000123]

6. 
   hydron + formate + ATP(4-) => water + carbon dioxide + dATP(4-) [GO_REF:0000123]
   occurs in: cytosol [GO_REF:0000123]
   part of: adenosine biosynthetic process [GO_REF:0000123]

7. ribonucleoside-diphosphate reductase activity, thioredoxin disulfide as acceptor, enabled by CPX-1103 [GO_REF:0000123]
   ADP(3-) + thioredoxin dithiol => dADP(3-) + thioredoxin disulfide + water [GO_REF:0000123]
   occurs in: cytosol [GO_REF:0000123]
   part of: adenosine biosynthetic process [GO_REF:0000123]

8. nucleoside diphosphate kinase activity, enabled by YNK1 [GO_REF:0000123]
   ATP(4-) + dADP(3-) => ADP(3-) + dATP(4-) [GO_REF:0000123]
   occurs in: cytosol [GO_REF:0000123]
   part of: adenosine biosynthetic process [GO_REF:0000123]

Gene products: ADE12, ADE13, ADK1, ADK2, CPX-1102, CPX-1103, YNK1